EPB41
Organism: Homo sapiens

Complexes listed under this subunit:
EPB41 x3 [PDB; PDB:3qij, PDB:1gg3]
GPC-4.1R-p55 complex: GYPC, EPB41, MPP1 [CORUM, ComplexPortal; PMID 37895291, 22465511, 14755292, 10831591; PDB:2ejy]